MYO7B (Homo sapiens): relations recorded in Comparative Toxicogenomics Database
Gene-to-gene relations here were derived automatically, often by joining two papers through a shared chemical. They need not mean that one gene acts on the other.

MYO7B has its expression controlled by TGFB1 [PMID 30165855].
MYO7B is affected by 17beta-estradiol [PMID 30165855]; Aflatoxin B2 alpha [PMID 30157460]; Arsenic [PMID 36861143]; BKM120 [PMID 36139627]; CGP 52608 [PMID 28238834]; N(alpha)-methyl-L-tryptophan [PMID 31054353]; aflatoxin B1 [PMID 30157460]; all-trans-retinoic acid [PMID 33167477]; aristolochic acid A [PMID 33212167]; benzo[a]pyrene [PMID 27901495, 30157460]; benzo[e]pyrene [PMID 30157460]; bisphenol A [PMID 31601247]; butanal [PMID 26079696]; cyclosporin A [PMID 27989131]; folic acid [PMID 21867686]; ivermectin [PMID 32959892]; methapyrilene [PMID 30157460]; sotorasib [PMID 36139627]; testosterone [PMID 33359661]; trametinib [PMID 36139627]; valproic acid [PMID 29154799].
MYO7B is in a complex with RORA.